Pathway figure: Low Fluence Ultraviolet-B Promotes Ultraviolet Resistance 8-Modulated Flowering in Arabidopsis
Paper: Low Fluence Ultraviolet-B Promotes Ultraviolet Resistance 8-Modulated Flowering in Arabidopsis. Anna Zioutopoulou, et al. Front Plant Sci. 2022;13:840720. PMC9009151, F5
Text mining of the figure suggests these Homo sapiens genes: ELF3

Caption: Schematic representation of UV-B mediated control of flowering time (factors and flowering pathways involved). Upon UV-B irradiation multiple flowering pathways control flowering time. The age and autonomous pathways lead to an upregulation of FLC [as demonstrated by ], which acts as an FT repressor. CO and FT are flowering promoting factors of the photoperiodic pathway. CO is repressed by RUP2, a negative regulator of UVR8 signaling [as demonstrated by ] and a circadian clock component. ELF3, another circadian clock component also represses FT, indirectly by targeting CO for degradation. UVR8 represses ELF3 and possibly interacts with another protein factor (P) in order to promote FT gene expression.
